Glyphosate
Gallus gallus, Comparative Toxicogenomics Database, MeSH D000097797

Effects on cell and tissue processes:
- Glyphosate results in decreased optic vesicle morphogenesis, in Embryo, Nonmammalian, Brain (PMID 20695457)
- Glyphosate results in decreased rhombomere development, in Embryo, Nonmammalian, Neural Tube (PMID 20695457)
